TRIM-mediated regulation of innate immune signaling pathways
The Roles of TRIMs in Antiviral Innate Immune Signaling. Zhou Shen, et al. Front Cell Infect Microbiol. 2021;11:628275. PMC8005608, F3

TRIM-mediated regulation of innate immune signaling pathways. TRIM proteins play a dual role in antiviral immune signaling pathways indicated by black arrows. They could positively or negatively regulate antiviral immune signaling pathways, indicated by green arrows or red lines, respectively. Also, some TRAM proteins can act as common pathogen PRRs, or as cytosolic Fc receptors (such as TRIM21) to recognize non-enveloped viruses bound by immunoglobulin (Ig). DDX41, DEAD-box helicase 41; cGAS, cyclic GMP-AMP synthase; DHX33, DEAH-box helicase 33; NOD-2, nucleotide-binding oligomerization domain-containing protein 2; RIG-I, retinoic acid-inducible gene I; MDA5, melanoma differentiation-associated protein; TLR, Toll-like receptors; STING, stimulator of IFN genes; MAVS, mitochondrial antiviral signaling protein; TAK1, TGF-β-activated kinase 1; TAB2, TAK1/MAP3K7-binding protein 2; MyD88, Myeloid differentiation primary response gene 88; TRIF, TIR-domain-containing adapterinducing interferon-β; NEMO, NF-κB essential modulator; NAP-1, nucleosome assembly protein; TNF, tumor necrosis factor; TRAF, TNF receptor-associated factors; TANK, TANK-binding kinase 1; IκB, inhibitor of NF-κB; IKK, IκB kinase; TBK1, TANK binding kinase 1; IFN, interferon; IRF, interferon regulatory factor; P, phosphorylation; Ub, ubiquitin; dsDNA, double-stranded DNA; dsRNA, double-stranded RNA; ssRNA, single-stranded; ADV, adenovirus; IL, interleukin; AP-1, activator protein-1; PIN1, Peptidyl-prolyl cis-trans isomerase NIMA-interacting 1; ECSIT, evolutionarily conserved signaling intermediate in Toll pathway; CASPASE-1, cysteinyl aspartate specific proteinase 1; β-TrCP, β-transducinrepeats containing proteins.

Automatic matches of the figure's words to Homo sapiens gene names (unchecked): TLR4, TRIM38, TRIM4, TRIM13, TRIM14, TRIM25, TRIM65, TRIM8, TRIM40, TRIM56, TRIM32, TLR3, NOD2, DDX41, CGAS, DHX33, MYD88, TLR8, TLR9, TLR7, NLRP3, MAVS, TRIM31, TRAF6, TRIM23, ECSIT, TRAF3, TAB2, TAB3, IL16, TANK, TRIM21, TRIM29, TBK1, TRIM6, TRIM26, IRF3
